A KEGG ortholog group

Pathways:
- Natural killer cell mediated cytotoxicity (map04650)

Functional classification:
- KEGG Orthology (KO) > Brite Hierarchies > Protein families: signaling and cellular processes > CD molecules
- CD molecules > Proteins

This ortholog is natural cytotoxicity triggering receptor 3.
KEGG ortholog K06743
Symbol: NCR3, CD337

Genes in model organisms:
- Homo sapiens (human): NCR3
- Rattus norvegicus (rat): Ncr3

References:
- Pende D et al. Identification and molecular characterization of NKp30, a novel triggering receptor involved in natural cytotoxicity mediated by human natural killer cells. J Exp Med 190:1505-16 (1999) doi:10.1084/jem.190.10.1505
